# Chlordiazepoxide hydrochloride (JAN/USP)
KEGG drug D00693
Also called: Librium (TN)

Properties:
* Formula: C16H14ClN3O. HCl
* Exact mass: 335.0592
* Mol weight: 336.21

Efficacy:
* Sedative-hypnotic

Diseases:
* Alcoholism

Pathways of the targets:
* Neuroactive ligand-receptor interaction (hsa04080)
* GABAergic synapse (hsa04727)

Class:
* Neuropsychiatric agent
* DG01567  GABA-A receptor agonist
* DG01914  Anxiolytics, benzodiazepine derivatives

Products:
* CHLORDIAZEPOXIDE (DIRECT RX), CHLORDIAZEPOXIDE HYDROCHLORIDE (A-S Medication Solutions), CHLORDIAZEPOXIDE HYDROCHLORIDE (ATLANTIC BIOLOGICALS CORP.), CHLORDIAZEPOXIDE HYDROCHLORIDE (Aphena Pharma Solutions - Tennessee), CHLORDIAZEPOXIDE HYDROCHLORIDE (Bryant Ranch Prepack), CHLORDIAZEPOXIDE HYDROCHLORIDE (Cardinal Health), CHLORDIAZEPOXIDE HYDROCHLORIDE (Clinical Solutions Wholesale), CHLORDIAZEPOXIDE HYDROCHLORIDE (Clinical Solutions Wholesale), CHLORDIAZEPOXIDE HYDROCHLORIDE (Contract Pharmacy Services-PA), CHLORDIAZEPOXIDE HYDROCHLORIDE (Contract Pharmacy Services-PA), CHLORDIAZEPOXIDE HYDROCHLORIDE (Coupler Enterprises), CHLORDIAZEPOXIDE HYDROCHLORIDE (Epic Pharma LLC), CHLORDIAZEPOXIDE HYDROCHLORIDE (Epic Pharma LLC), CHLORDIAZEPOXIDE HYDROCHLORIDE (Mylan Institutional), CHLORDIAZEPOXIDE HYDROCHLORIDE (NuCare Pharmaceuticals), CHLORDIAZEPOXIDE HYDROCHLORIDE (NuCare Pharmaceuticals), CHLORDIAZEPOXIDE HYDROCHLORIDE (NuCare Pharmaceuticals), CHLORDIAZEPOXIDE HYDROCHLORIDE (PD-Rx Pharmaceuticals), CHLORDIAZEPOXIDE HYDROCHLORIDE (REMEDYREPACK), CHLORDIAZEPOXIDE HYDROCHLORIDE (REMEDYREPACK), CHLORDIAZEPOXIDE HYDROCHLORIDE (REMEDYREPACK), CHLORDIAZEPOXIDE HYDROCHLORIDE (Solco Healthcare US LLC), CHLORDIAZEPOXIDE HYDROCHLORIDE (Teva Pharmaceuticals USA)

Classification:
* Anatomical Therapeutic Chemical (ATC) classification > N NERVOUS SYSTEM > N05 PSYCHOLEPTICS > N05B ANXIOLYTICS > N05BA Benzodiazepine derivatives > N05BA02 Chlordiazepoxide
* USP drug classification > Anxiolytics > Benzodiazepines > Chlordiazepoxide
* Drug groups > Neuropsychiatric agent > DG01567  GABA-A receptor agonist > DG00908  Chlordiazepoxide
* Drug groups > Neuropsychiatric agent > DG01914  Anxiolytics, benzodiazepine derivatives > DG00908  Chlordiazepoxide
* Target-based classification of drugs > Ion channels > Ligand-gated ion channels > GABA (ionotropic) > GABR

Comment:
* Benzodiazepine derivative
* ATC code: N05BA02
* Chemical structure group: DG00908
* Product (DG00908): D00267<JP> D00693<US>
* Product (mixture): D10247<US>

Cross-references:
* CAS: 438-41-5
* PubChem: 7847758
* ChEBI: 3612
* LigandBox: D00693
* J-GLOBAL: J221.151C
